Major pathways involved in retinal inflammation
Ocular Vascular Diseases: From Retinal Immune Privilege to Inflammation. Xudong Wang, et al. Int J Mol Sci. 2023 Aug;24(15). PMC10418793, F6

Major pathways involved in retinal inflammation. (A) JAK/STAT3/SOCS3 pathway. Cytokines (such as IL-6) bind to their cognate receptors, the receptor-associated tyrosine kinases (Janus kinases) lead to phosphorylation and dimerization of signal transducers and activators of transcription (STATs), which then translocate to the nucleus to induce expression of proinflammatory genes. As the target gene of this pathway, SOCS3 acts as a negative feedback loop to inhibit JAKs and block the signaling pathway. (B) Growth factors, cytokines, and pathogens induce activation of members of the mitogen-activated protein kinase kinase kinase (MAP3K) family, followed by sequential phosphorylation of MAP2K and JNK. Activated JNK phosphorylates Jun/Fos result in the expression of target genes. (C). Canonical and alternative NF-κB pathways. Toll like receptors (TLRs) and proinflammatory cytokines (such as TNF-α and IL-1) activate canonical pathway. Upon stimulation, TGFβ-activated kinase 1 (TAK1) phosphorylates IKKβ in the inhibitor of κB kinase (IKK) complex, followed by phosphorylation of IκBα, which sequester NF-κB members in the cytoplasm. The phosphorylated IκBα is degraded by the proteasome, leading to the translocation of the NF-κB dimers p65/p50 complex to the nucleus where it activates the transcription of target genes. In noncanonical pathway, NF-kB-inducing kinase (NIK) activates IKKα after stimulation, followed by the phosphorylation of p100. The phosphorylated p100 is processed in proteasome, generating the subunit p52. Finally, the p52/RelB NF-κB complex is able to translocate to the nucleus and induce gene expression. (D) In endothelial cells, binding of VEGF to its receptor activates PI3K/AKT/mTOR, Raf/MERK/ERK, and src/FAK pathways, leading to cell proliferation, survival, vascular permeability, and inflammation, therefore, promoting angiogenesis. Angiopoietin (Ang) binds its receptor Tie. Ang1 binds to Tie2 to activate the signaling pathway, while the Ang2 binding or Tie2/VE-PTP interaction blocks pathway. (This figure was partly generated using Servier Medical Art, provided by Servier, licensed under a Creative Commons Attribution 3.0 unported license)

Possible Homo sapiens genes, matched automatically to the figure's text: STAT3, RELB, JUN, FOS, MTOR
